Berberine Reduces AB42 Deposition and Tau Hyperphosphorylation via Ameliorating Endoplasmic Reticulum Stress
Berberine Reduces Aβ42 Deposition and Tau Hyperphosphorylation via Ameliorating Endoplasmic Reticulum Stress. Yue Wu, et al. Front Pharmacol. 2021;12:640758. PMC8327086, F8

A functional model of berberine-protecting effects against ER stress induced production of senile plaques and hyperphosphorylation of tau in AD. In the APP/PS1 AD model, ER stress was induced, and subsequently activated GSK3β cascade and the PERK/eIF2α/BACE1 signaling pathway. Tau hyperphosphorylation and Aβ42 deposition were attenuated by BBR, which is mainly attributed to its ability to suppress ER stress in the AD model.

Text mining of the figure suggests these Homo sapiens genes: APP, MICE, TG, GSK3B, ELF2, BACE1
Text mining of the figure suggests these Mus musculus genes: App, Tg, Gsk3b, Elf2, Bace1
